Caption: The FA pathway involvement in CRC treatment. The DNA damages caused by radio- and chemotherapy in CRC cells result in cell death. On the other side, up-regulation of the FA pathway components such as RAD51, BRCA1/2, XRCC2, and REV7 leads to HR restoration and drug resistance. The deficiency in the FA pathway components such as BRCA1/2, XRCC2, and RAD51 represents the synthetic lethal relationship with PARP1, which might introduce druggable candidates for PARP inhibitors in CRC cells.
Paper: Fanconi Anemia Pathway in Colorectal Cancer: A Novel Opportunity for Diagnosis, Prognosis and Therapy. Fatemeh Ghorbani Parsa, et al. J Pers Med. 2022 Mar;12(3):396. PMC8950345, F4
Pathway figure: Fanconi Anemia Pathway in Colorectal Cancer: A Novel Opportunity for Diagnosis, Prognosis and Therapy
